SynGO synapse annotation of Rtn4
Organism: Mus musculus
Type: Gene Ontology causal activity model
Rationale: Figure 3 A: Assessment of the paired-pulse ratio of EPSCs recorded in CA3 pyramidal neurons, as an indicator of synaptic release probability, revealed no difference between WT and RTN4 -/- cells. This raises the possibility of an absence of a presynaptic effect of RTN4 KO in the synapse. Figure 3 B: Double labelling experiments showed that RTN4 colocalises with dendritic marker MAP2. Figure 3C: EM studies show RTN4 immunoreaction in the dendrites and spines, but not in the presynaptic compartment. Figure S1: WT and RTN4 -/- mouse slices were stained with the antibody used for RTN4 staining. The absence of staining in the KO conditions indicates its specificity. 12/01/2021 Dnyanada: The EM images used in the study aren't of the highest quality, they simply demonstrate a homogenous distribution of the RTN4 immunoreaction product in the dendrites and spines, and lack of it in the presynapse. Based on this, the ontology term "postsynapse" was used.. Experimental description: C57BL/6 mice were used to breed and generate Nogo-A-/- and wild-type mice

Annotated activities:
1. activity of Rtn4 [confocal microscopy, electron microscopy, electrophysiology assay, immunodetection assay, knockout: PMID 30040841]
   occurs in: postsynapse [PMID 30040841]

Gene products: Rtn4